Pathway figure: Chronic Stress Activates PlexinA1/VEGFR2-JAK2-STAT3 in Vascular Endothelial Cells to Promote Angiogenesis
Paper: Chronic Stress Activates PlexinA1/VEGFR2-JAK2-STAT3 in Vascular Endothelial Cells to Promote Angiogenesis. YanJie Lu, et al. Front Oncol. 2021;11:709057. PMC8415364, F5

Caption: Chronic stress induced tumour angiogenesis. This study suggested that stress-related hormones were directly connected with tumour angiogenesis. Based on this findings, a majority of cancer cases suffered from depression and anxiety to certain degrees, which trigger body release catecholamines. The β2-AR agonist isoprenaline activated VEGF autocrine of vascular endothelial cells, which subsequently recognized and activated their receptors VEGFR2. PlexinA1 is necessary in the process of VEGF activated VEGFR2 and further affected the ability of proliferation, migration and tube formation of VECs through activating JAK2-STAT3 signaling pathway. Thus, chronic stress promote plexinA1/VEGFR2-JAK2-STAT3 in VECs to promote tumor angiogenesis.
